dipeptidyl-peptidase IV
EC 3.4.14.5
Class: Hydrolases > Acting on peptide bonds (peptidases) > Dipeptidyl-peptidases and tripeptidyl-peptidases
Also called: dipeptidyl aminopeptidase IV; Xaa-Pro-dipeptidyl-aminopeptidase; Gly-Pro naphthylamidase; postproline dipeptidyl aminopeptidase IV; lymphocyte antigen CD26; glycoprotein GP110; dipeptidyl peptidase IV; glycylproline aminopeptidase; X-prolyl dipeptidyl aminopeptidase; pep X; leukocyte antigen CD26; glycylprolyl dipeptidylaminopeptidase; dipeptidyl-peptide hydrolase; glycylprolyl aminopeptidase; dipeptidyl-aminopeptidase IV; DPP IV/CD26; amino acyl-prolyl dipeptidyl aminopeptidase; T cell triggering molecule Tp103; X-PDAP

[Reaction]
* Release of an N-terminal dipeptide, Xaa-Yaa!Zaa-, from a polypeptide, preferentially when Yaa is Pro, provided Zaa is neither Pro nor hydroxyproline

[Comment]
* A homodimer. An integral protein of the plasma membrane of lymphocytes and other mammalian cells, in peptidase family S9 (prolyl oligopeptidase family). The reaction is similar to that of the unrelated EC 3.4.14.11 Xaa-Pro dipeptidyl-peptidase of lactococci

[Orthologs]
* dipeptidyl-peptidase 4 (DPP4, CD26, K01278): human DPP4; Arabidopsis AT5G24260
* dipeptidyl-peptidase 8 (DPP8, K08655): human DPP8
* dipeptidyl-peptidase 9 (DPP9, K08656): human DPP9

[History]
* EC 3.4.14.5 created 1981, modified 1996

[References]
* Misumi Y et al. Molecular cloning and sequence analysis of human dipeptidyl peptidase IV, a serine proteinase on the cell surface. Biochim Biophys Acta 1131:333-6 (1992) PMID:1352704
* David F et al. Identification of serine 624, aspartic acid 702, and histidine 734 as the catalytic triad residues of mouse dipeptidyl-peptidase IV (CD26). A member of a novel family of nonclassical serine hydrolases. J Biol Chem 268:17247-52 (1993) PMID:8102366
* Ikehara Y et al. Dipeptidyl-peptidase IV from rat liver. Methods Enzymol 244:215-27 (1994) PMID:7845210
